An enzyme

Reaction
L-ornithine = L-proline + NH3

Reactions in KEGG
L-Ornithine <=> L-Proline + Ammonia (R00671)

Substrates
L-ornithine

Products
L-proline; NH3

Pathways
Arginine and proline metabolism (map00330)
Metabolic pathways (map01100)
Biosynthesis of secondary metabolites (map01110)

The enzyme described above: ornithine cyclodeaminase
EC 4.3.1.12
Class: Lyases > Carbon-nitrogen lyases > Ammonia-lyases
Systematic name: L-ornithine ammonia-lyase (cyclizing; L-proline-forming)
Also called: ornithine cyclase; ornithine cyclase (deaminating); L-ornithine ammonia-lyase (cyclizing)

Comment
Requires NAD+. The enzyme is a member of the mu-crystallin protein family [4]. The reaction is stimulated by the presence of ADP or ATP and is inhibited by O2 [2].

Orthologs
arginine dihydrolase / ornithine cyclodeaminase (argZ, K27542)
ornithine cyclodeaminase (ocd, K01750)
ornithine cyclodeaminase (K28013)

History
EC 4.3.1.12 created 1976

References
Costilow RN and Laycock L. Ornithine cyclase (deaminating). Purification of a protein that converts ornithine to proline and definition of the optimal assay conditions. J Biol Chem 246:6655-60 (1971) PMID:4399881
Muth WL and Costilow RN. Ornithine cyclase (deaminating). II. Properties of the homogeneous enzyme. J Biol Chem 249:7457-62 (1974) PMID:4373469
Espineda CE et al. The AtCAO gene, encoding chlorophyll a oxygenase, is required for chlorophyll b synthesis in Arabidopsis thaliana. Proc Natl Acad Sci U S A 96:10507-11 (1999) PMID:10468639
Goodman JL et al. Ornithine cyclodeaminase: structure, mechanism of action, and implications for the mu-crystallin family. Biochemistry 43:13883-91 (2004) PMID:15518536
Alam S et al. Crystallization and X-ray diffraction analysis of ornithine cyclodeaminase from Pseudomonas putida. Acta Crystallogr D Biol Crystallogr 60:941-4 (2004) PMID:15103146
